MNXR173178: ATP:D-mannose 6-phosphotransferase

Reaction: alpha-D-mannopyranose + ATP = alpha-D-mannose 6-phosphate + H(+) + ADP
Mass and charge balanced.
EC numbers: 2.7.1.1 (hexokinase)

The same reaction in each source database:
- ModelSEED rxn15173 (ATP:D-mannose 6-phosphotransferase; R01326): ATP + alpha-D-Mannose = ADP + H+ + D-mannose-6-phosphate
